ribonuclease 4 (EC 4.6.1.18): catalytic mechanism

The RNase 4 family is unique among RNase enzymes, displaying the highest level of sequence similarity and encompassing the shortest polypeptide chain. It is the only one showing high specificity due to unique substrate interactions.
Reference protein: Ribonuclease 4, RNASE4 (P34096) of Homo sapiens (Human)
Reaction: messenger RNA (CHEBI:33699) + water (CHEBI:15377) => 3'-end ribonucleotide(1-) residue (CHEBI:74896) + 5'-end ribonucleotide(1-) residue (CHEBI:137923)

Catalytic residues:
- Lys68 (Lys40 in PDB 2rnf chain A, CATH 3.10.130.10): electrostatic stabiliser
- His40 (His12 in PDB 2rnf chain A, CATH 3.10.130.10): proton acceptor, proton donor
- His144 (His116 in PDB 2rnf chain A, CATH 3.10.130.10): proton acceptor, proton donor

Mechanism proposal 1 (rating 3 of 3): Rnase 4 uses an extended binding site to increase its specificity for hydrolysis at the phosphate on the 3' side of a uridine nucleotide. Initially His12 deprotonates the uridine 2'OH group which then attacks the 3'phosphate group to form a penta-coordinated intermediate, stabilised by Lys40. Collapse of this high energy intermediate occurs at the same time as the 5'OH group of the following nucleotide accepts a proton from His116, resulting in lysis of the phosphodiester bond. This half of the chain then leaves the active site. The five membered ring formed by the previous steps is opened by activated water to reform the 3' phosphate group. His116 acts as the general base deprotonating water which then attacks the phosphate group to form the high energy penta-coordinate intermediate. His12 then acts as a general acid, donating a proton to the 2' position group as the intermediate collapses forming the 2'OH group and 3' phosphate group. The enzyme is thus returned to its initial protonation state and the cleaved RNA chain leaves the active site.
Step 1. His12 deprotonates the 2'OH which activates it to nucleophilically attack the 3' phosphate to form a penta-coordinated intermediate, stabilised by Lys40.
Step 2. The simultaneous protonation of the 5' OH by His116 and the collapse of the oxyanion intermediate results in the cleavage of the phosphodiester bond.
Step 3. His116 abstracts a proton from a water which activates it to attack the 3' phosphate.
Step 4. His12 then acts as a general acid, donating a proton to the 2' position group as the intermediate collapses forming the 2'OH group and 3' phosphate group.
Chemical components: intramolecular nucleophilic addition, bimolecular nucleophilic addition, overall product formed, native state of enzyme regenerated, unimolecular elimination by the conjugate base, intermediate collapse, overall reactant used, intermediate formation, proton transfer
References: Site-directed mutagenesis of histidine-13 and histidine-114 of human angiogenin. Alanine derivatives inhibit angiogenin-induced angiogenesis (PMID:2479414); The three-dimensional structure of human RNase 4, unliganded and complexed with d(up), reveals the basis for its uridine selectivity (PMID:9878400); The ultrahigh resolution crystal structure of ribonuclease A containing an isoaspartyl residue: hydration and sterochemical analysis (PMID:10731423); doi:10.1016/S0022-2836(02)01472-9; Structural basis of substrate specificity in porcine RNase 4. (PMID:26748441)
